MNXR130006: alcohol dehydrogenase

Reaction: NADH + H(+) + hexan-2-one = NAD(+) + hexan-2-ol
Mass and charge balanced.
EC numbers: 1.1.1.1 (alcohol dehydrogenase)

The same reaction in each source database:
- SABIO-RK 10750: NAD+ + 2-Hexanol = NADH + H+ + 2-Hexanone
